References for The Stress-inducible Transmembrane Protein (TMPIT) Family (TC 1.A.119)

Beaulieu-Laroche, L., M. Christin, A. Donoghue, F. Agosti, N. Yousefpour, H. Petitjean, A. Davidova, C. Stanton, U. Khan, C. Dietz, E. Faure, T. Fatima, A. MacPherson, S. Mouchbahani-Constance, D.G. Bisson, L. Haglund, J.A. Ouellet, L.S. Stone, J. Samson, M.J. Smith, K. Ask, A. Ribeiro-da-Silva, R. Blunck, K. Poole, E. Bourinet, and R. Sharif-Naeini. (2020). TACAN Is an Ion Channel Involved in Sensing Mechanical Pain. Cell 180: 956-967.e17.
Chen, X., Y. Wang, Y. Li, X. Lu, J. Chen, M. Li, T. Wen, N. Liu, S. Chang, X. Zhang, X. Yang, and Y. Shen. (2022). Cryo-EM structure of the human TACAN in a closed state. Cell Rep 38: 110445.
Czapiewski, R., D.G. Batrakou, J.I. de Las Heras, R.N. Carter, A. Sivakumar, M. Sliwinska, C.R. Dixon, S. Webb, G. Lattanzi, N.M. Morton, and E.C. Schirmer. (2022). Genomic loci mispositioning in Tmem120a knockout mice yields latent lipodystrophy. Nat Commun 13: 321.
Gabrielle, M. and T. Rohacs. (2023). TMEM120A/TACAN: A putative regulator of ion channels, mechanosensation, and lipid metabolism. Channels (Austin) 17: 2237306.
Kang, H. and C.J. Lee. (2024). Transmembrane proteins with unknown function (TMEMs) as ion channels: electrophysiological properties, structure, and pathophysiological roles. Exp Mol Med 56: 850-860.
Niu, Y., X. Tao, G. Vaisey, P.D.B. Olinares, H. Alwaseem, B.T. Chait, and R. MacKinnon. (2021). Analysis of the mechanosensor channel functionality of TACAN. Elife 10:.
Qian, N., S. Li, and X. Tan. (2022). The curious case of TMEM120A: Mechanosensor, fat regulator, or antiviral defender? Bioessays 44: e2200045.
Rong, Y., J. Jiang, Y. Gao, J. Guo, D. Song, W. Liu, M. Zhang, Y. Zhao, B. Xiao, and Z. Liu. (2021). TMEM120A contains a specific coenzyme A-binding site and might not mediate poking- or stretch-induced channel activities in cells. Elife 10:. [Epub: Ahead of Print]
Xue, J., Y. Han, H. Baniasadi, W. Zeng, J. Pei, N.V. Grishin, J. Wang, B.P. Tu, and Y. Jiang. (2021). TMEM120A is a coenzyme A-binding membrane protein with structural similarities to ELOVL fatty acid elongase. Elife 10:.